Candidate Homo sapiens genes, from OCR of the figure and alias matching: DAPK1, MDM2, MTOR, NOX4, UCP2

Caption: Differential regulation of oxidative stress and cell death by wild-type and mutant p53. This schematic diagram illustrates two distinct pathways by which oxidative stress influences cell fate in CRC depending on p53 status. In cells expressing wild-type p53, elevated ROS trigger mitochondrial translocation of p53, where it binds to cyclophilin D (CypD) to facilitate the opening of the mitochondrial permeability transition pore (mPTP). The subsequent mitochondrial dysfunction leads to necroptotic cell death, serving as a tumor-suppressive mechanism. In contrast, in cells harboring mutant p53, the normal protective functions are lost. Instead, mutant p53 actively promotes ROS production through activating pro-oxidant enzyme, metabolic rewiring and the induction of inflammatory signaling. Moreover, mutant p53 suppresses antioxidant transcription factors and catabolic processes that help mitigate ROS, resulting in sustained ROS production and further oncogenic stress. This figure was created specifically for this article with BioRender
Paper: The interplay between driver mutation and oxidative stress in colorectal cancer: from pathogenesis to therapeutics. Qi Huang, et al. J Transl Med. 2025;23(NA). PMC12150591, F3
Pathway figure: Differential regulation of oxidative stress and cell death by wild-type and mutant p53
